Text mining of the figure suggests these Homo sapiens genes: TINCR, MIR22, SOX2-OT, RMRP, LINC00339

Caption: NcRNAs involved in the regulation of DIC. Schematic diagram represents the molecular mechanisms of most of the discussed ncRNAs in regulating DIC. MiR-499-5p, miR-23a, miR-532-3p, lnc00339 and lnc CMDL-1 are involved in DOX-induced mitochondrial fission; MiR-146a, miR-30e, miR-29b, miR-23a, miR-15b-5p and lincRNA-p21 participate in the reduction of mitochondrial membrane potential and release of cytochrome c induced by DOX; MiR-30e, miR-23a, miR-15b-5p and lincRNA-p21 regulate DOX-induced ROS production; MiR-140-5p and miR-451 are related to DOX-altered antioxidant levels; MiR-378 is associated with DOX-induced ER stress; MiR-320a regulates microvessel density under DOX treatment; MiR-34a, miR-23a, miR-128, miR-130a, miR-22, miR-23a, lnc5745, and lncRNA RMRP are correlated with the p53 signaling pathway; and MiR-200a is related in DOX-induced ferroptosis, while lncRNA TINCR has an important role in pyroptosis of DIC. Some lncRNAs and circRNAs can sponge miRNAs. The figure was created in Biorender (https://BioRender.com) by M.S. (2025)
Paper: Non-Coding RNAs in the Regulation of Doxorubicin-Induced Cardiotoxicity. Mengyao Sun, et al. Biomolecules. 2025 Jun;15(6). PMC12190794, F1
Pathway figure: NcRNAs involved in the regulation of DIC
